MNXR193378: reaction in the MetaNetX namespace

Reaction: NADH (MNXM10) + (11S,16S)-7-oxo-ent-kauran-11,16-epoxy-19-oate (MNXM1132434) + H(+) (MNXM1) = (7S,11S,16S)-7-hydroxy-ent-kauran-11,16-epoxy-19-oate (MNXM1132433) + NAD(+) (MNXM8)
Mass and charge balanced.
Compounds:
- NADH (MNXM10; chebi:57945), C21H27N7O14P2, charge -2, SMILES NC(=O)C1=CN([C@@H]2O[C@H](COP(=O)([O-])OP(=O)([O-])OC[C@H]3O[C@@H](N4C=NC5=C4N=CN=C5N)[C@H](O)[C@@H]3O)[C@@H](O)[C@H]2O)C=CC1
- (11S,16S)-7-oxo-ent-kauran-11,16-epoxy-19-oate (MNXM1132434; metacycM:CPD-23576), C20H27O4, charge -1, SMILES CC12C[C@]34C[C@H]1C(C[C@H]3[C@]1(C)CCC[C@@](C)(C(=O)[O-])[C@H]1CC4=O)O2
- H(+) (MNXM1; mnx:PROTON), H, charge 1, SMILES [H+]
- (7S,11S,16S)-7-hydroxy-ent-kauran-11,16-epoxy-19-oate (MNXM1132433; metacycM:CPD-23575), C20H29O4, charge -1, SMILES CC12C[C@]34C[C@H]1C(C[C@H]3[C@]1(C)CCC[C@@](C)(C(=O)[O-])[C@H]1C[C@@H]4O)O2
- NAD(+) (MNXM8; chebi:57540), C21H26N7O14P2, charge -1, SMILES NC(=O)C1=CC=C[N+]([C@@H]2O[C@H](COP(=O)([O-])OP(=O)([O-])OC[C@H]3O[C@@H](N4C=NC5=C4N=CN=C5N)[C@H](O)[C@@H]3O)[C@@H](O)[C@H]2O)=C1

The same reaction in each source database:
- MetaCyc RXN-21742: (7S,11S,16S)-7-hydroxy-ent-kauran-11,16-epoxy-19-oate + NAD+ => (11S,16S)-7-oxo-ent-kauran-11,16-epoxy-19-oate + NADH + H+
